Asthma - Homo sapiens (human)
KEGG pathway hsa05310
Organism: Homo sapiens (human) (Eukaryotes > Animals > Mammals > Primates)
Class: Human Diseases > Immune disease

Asthma is a complex syndrome with many clinical phenotypes in both adults and children. Its major characteristics include a variable degree of airflow obstruction, bronchial hyperresponsiveness, and airway inflammation. Inhaled allergens encounter antigen presenting cells (APC) that line the airway. Upon recognition of the antigen and activation by APC, naive T cells differentiate into TH2 cells. Activated TH2 stimulate the formation of IgE by B cells. IgE molecules bind to IgE receptors located on mast cells. The crosslinking of mast-cell-bound IgE by allergens leads to the release of biologically active mediators (histamine, leukotrienes) by means of degranulation and, so, to the immediate symptoms of allergy. Mast cells also release chemotactic factors that contribute to the recruitment of inflammatory cells, particularly eosinophils, whose proliferation and differentiation from bone marrow progenitors is promoted by IL-5. The activation of eosinophils leads to release of toxic granules and oxygen free radicals that lead to tissue damage and promote the development of chronic inflammation.

## Interactions and regulation
* CD40LG activates CD40.
* IGH binds FCER1A/MS4A2/FCER1G.

## Genes
* IGH (102723407): immunoglobulin heavy variable 4-38-2-like [K06856]
* FCER1A (2205): Fc epsilon receptor Ia [K08089]
* MS4A2 (2206): membrane spanning 4-domains A2 [K08090]
* FCER1G (2207): Fc epsilon receptor Ig [K07983]
* HLA-DMA (3108): major histocompatibility complex, class II, DM alpha [K06752]
* HLA-DMB (3109): major histocompatibility complex, class II, DM beta [K06752]
* HLA-DOA (3111): major histocompatibility complex, class II, DO alpha [K06752]
* HLA-DOB (3112): major histocompatibility complex, class II, DO beta [K06752]
* HLA-DPA1 (3113): major histocompatibility complex, class II, DP alpha 1 [K06752]
* HLA-DPB1 (3115): major histocompatibility complex, class II, DP beta 1 [K06752]
* HLA-DQA1 (3117): major histocompatibility complex, class II, DQ alpha 1 [K06752]
* HLA-DQA2 (3118): major histocompatibility complex, class II, DQ alpha 2 [K06752]
* HLA-DQB1 (3119): major histocompatibility complex, class II, DQ beta 1 [K06752]
* HLA-DQB2 (3120): major histocompatibility complex, class II, DQ beta 2 [K06752]
* HLA-DRA (3122): major histocompatibility complex, class II, DR alpha [K06752]
* HLA-DRB1 (3123): major histocompatibility complex, class II, DR beta 1 [K06752]
* HLA-DRB3 (3125): major histocompatibility complex, class II, DR beta 3 [K06752]
* HLA-DRB4 (3126): major histocompatibility complex, class II, DR beta 4 [K06752]
* HLA-DRB5 (3127): major histocompatibility complex, class II, DR beta 5 [K06752]
* IL3 (3562): interleukin 3 [K04736]
* IL4 (3565): interleukin 4 [K05430]
* IL5 (3567): interleukin 5 [K05428]
* IL9 (3578): interleukin 9 [K05432]
* IL10 (3586): interleukin 10 [K05443]
* IL13 (3596): interleukin 13 [K05435]
* PRG2 (5553): proteoglycan 2, pro eosinophil major basic protein [K10786]
* RNASE3 (6037): ribonuclease A family member 3 [K10787; EC 3.1.27.-]
* CCL11 (6356): C-C motif chemokine ligand 11 [K16597]
* TNF (7124): tumor necrosis factor [K03156]
* EPX (8288): eosinophil peroxidase [K10788; EC 1.11.1.7]
* CD40 (958): CD40 molecule [K03160]
* CD40LG (959): CD40 ligand [K03161]

## Compounds on the reference map, across all species
Histamine; Prostaglandin D2; Leukotriene C4; 2-Acetyl-1-alkyl-sn-glycero-3-phosphocholine; Leukotriene D4

## Diseases
* Asthma (H00079)

## Drugs
* Mepolizumab (USAN/INN); Omalizumab (USAN/INN); Enokizumab (USAN/INN)

## Related pathways
* Cytokine-cytokine receptor interaction; Cell adhesion molecule (CAM) interaction; Antigen processing and presentation; JAK-STAT signaling pathway; T cell receptor signaling pathway; B cell receptor signaling pathway; Fc epsilon RI signaling pathway

## References
* Busse WW and Lemanske RF Jr. Asthma. N Engl J Med 344:350-62 (2001) doi:10.1056/NEJM200102013440507
* Renauld JC. New insights into the role of cytokines in asthma. J Clin Pathol 54:577-89 (2001) doi:10.1136/jcp.54.8.577
* Romagnani S. The role of lymphocytes in allergic disease. J Allergy Clin Immunol 105:399-408 (2000) doi:10.1067/mai.2000.104575
* Averbeck M et al. Immunologic principles of allergic disease. J Dtsch Dermatol Ges 5:1015-28 (2007) doi:10.1111/j.1610-0387.2007.06538.x
* Conroy DM and Williams TJ. Eotaxin and the attraction of eosinophils to the asthmatic lung. Respir Res 2:150-6 (2001) doi:10.1186/rr52
* Effros RM and Nagaraj H. Asthma: new developments concerning immune mechanisms, diagnosis and treatment. Curr Opin Pulm Med 13:37-43 (2007) doi:10.1097/MCP.0b013e3280108757
* Barnes PJ. Immunology of asthma and chronic obstructive pulmonary disease. Nat Rev Immunol 8:183-92 (2008) doi:10.1038/nri2254
* Holgate ST and Polosa R. Treatment strategies for allergy and asthma. Nat Rev Immunol 8:218-30 (2008) doi:10.1038/nri2262
* Valenta R. The future of antigen-specific immunotherapy of allergy. Nat Rev Immunol 2:446-53 (2002) doi:10.1038/nri824
* Trivedi SG and Lloyd CM. Eosinophils in the pathogenesis of allergic airways disease. Cell Mol Life Sci 64:1269-89 (2007) doi:10.1007/s00018-007-6527-y
* Heinecke JW. Eosinophil-dependent bromination in the pathogenesis of asthma. J Clin Invest 105:1331-2 (2000) doi:10.1172/JCI10072
